roflumilast N-oxide
Homo sapiens, Comparative Toxicogenomics Database, MeSH C517734

Interactions in context:
- Dinoprostone promotes the reaction [roflumilast N-oxide inhibits the reaction [Lipopolysaccharides results in increased secretion of CCL2 protein]] (PMID 21913898)
- roflumilast N-oxide inhibits the reaction [Lipopolysaccharides results in increased secretion of CCL2 protein] (PMID 21913898)
- Dinoprostone promotes the reaction [roflumilast N-oxide inhibits the reaction [Lipopolysaccharides results in increased secretion of CCL3 protein]] (PMID 21913898)
- roflumilast N-oxide inhibits the reaction [Lipopolysaccharides results in increased secretion of CCL3 protein] (PMID 21913898)
- Dinoprostone promotes the reaction [roflumilast N-oxide inhibits the reaction [Lipopolysaccharides results in increased secretion of CCL4 protein]] (PMID 21913898)
- roflumilast N-oxide inhibits the reaction [Lipopolysaccharides results in increased secretion of CCL4 protein] (PMID 21913898)
- Dinoprostone promotes the reaction [roflumilast N-oxide inhibits the reaction [Lipopolysaccharides results in increased secretion of CXCL10 protein]] (PMID 21913898)
- roflumilast N-oxide inhibits the reaction [Lipopolysaccharides results in increased secretion of CXCL10 protein] (PMID 21913898)
- Dinoprostone promotes the reaction [roflumilast N-oxide inhibits the reaction [Lipopolysaccharides results in increased secretion of TNF protein]] (PMID 21913898)
- roflumilast N-oxide inhibits the reaction [Lipopolysaccharides results in increased secretion of TNF protein] (PMID 21913898)
